Staphylococcus aureus N315 (BioModels MODEL2007150001): Atrazine degradation
Organism: Staphylococcus aureus
1 reaction and 3 genes.
The model assigns no subsystems; reactions are grouped by the KEGG pathway of their KEGG reaction, so a group may be only a fragment of its pathway.

1. Urea amidohydrolase (R00131), EC 3.5.1.5
   Urea + H2O ⇌ CO2 + 2 Ammonia  (cytosol)
   Genes: SA2082 or SA2083 or SA2084